Reactions and enzymes of one metabolic pathway
1. phosphoenolpyruvate + D-erythrose 4-phosphate + H2O = 3-deoxy-D-arabino-hept-2-ulosonate 7-phosphate + phosphate
   enzyme: 3-deoxy-7-phosphoheptulonate synthase (EC 2.5.1.54) [Saccharomyces cerevisiae S288C ARO3, ARO4; Escherichia coli K-12 aroF, aroG, aroH; Arabidopsis thaliana DHS1, DHS2; Bacillus subtilis subsp. subtilis str. 168 aroA]; 3-deoxy-8-phosphooctulonate synthase (EC 2.5.1.55) [Escherichia coli K-12 kdsA; Arabidopsis thaliana KDSA1, KDSA2]
   note: multi-step reaction; natural substrates, multi-step reaction
   ids: KEGG R01826; MetaCyc DAHPSYN-RXN; SABIO-RK 1910; BRENDA BR47668,BS410936
2. 3-deoxy-D-arabino-hept-2-ulosonate 7-phosphate = 3-dehydroquinate + phosphate
   enzyme: 3-dehydroquinate dehydratase (EC 4.2.1.10) [Saccharomyces cerevisiae S288C ARO1; Escherichia coli K-12 aroD; Arabidopsis thaliana EMB3004; Bacillus subtilis subsp. subtilis str. 168 aroD, yqhS]; 3-dehydroquinate synthase (EC 4.2.3.4) [Saccharomyces cerevisiae S288C ARO1; Escherichia coli K-12 aroB; Arabidopsis thaliana DHQS; Bacillus subtilis subsp. subtilis str. 168 aroB]
   note: multi-step reaction; natural substrates, multi-step reaction
   ids: KEGG R03083; MetaCyc 3-DEHYDROQUINATE-SYNTHASE-RXN; SABIO-RK 2923; BRENDA BR16093
Gene names in square brackets are Swiss-Prot proteins with that EC number.

Pathway: 3-dehydroquinate biosynthesis I (MetaCyc pathway; reactions matched in BKMS-react)